Pathway figure: Transcription factor unc-130/FOXD3/4 contributes to the biphasic calcium response required to optimize avoidance behavior
Paper: The transcription factor unc-130/FOXD3/4 contributes to the biphasic calcium response required to optimize avoidance behavior. Sayaka Hori, et al. Sci Rep. 2022;12:1907. PMC8814005, F6

Caption: Schematic model of the AIB calcium response regulated by unc-130. (a) Relationship between the ON/OFF stimulus and calcium dynamics in AIB. During stimulation, excitatory/inhibitory (E/I) balance from ASHs and AIAs could bias inhibition, leading to ON responses (calcium decreases) in AIBs. After stimulation, the ASH OFF response (calcium increase) is a possible trigger for the OFF response (calcium increase) in the AIBs. unc-130 impaired both ON responses and OFF responses (red line). (b) Schematic of the molecules used for optimization and the contribution of unc-130 (shown in red). unc-130 is necessary for the glutamatergic signaling pathway because it regulates at least glr-1, nca-2, and eat-4 expression in the AIBs to cause defects in the calcium response and turn optimization dynamics.
